4-(4-(N-benzoylamino)anilino)-6-methoxy-7-(3-(1-morpholino)propoxy)quinazoline
organism not stated, Comparative Toxicogenomics Database, MeSH C474722

4-(4-(N-benzoylamino)anilino)-6-methoxy-7-(3-(1-morpholino)propoxy)quinazoline results in decreased activity of protein:
- AURKA, AURKB, AURKC (PMID 28499611)

Effects on cell and tissue processes:
- 4-(4-(N-benzoylamino)anilino)-6-methoxy-7-(3-(1-morpholino)propoxy)quinazoline affects regulation of mitotic cell cycle spindle assembly checkpoint (PMID 24748653)
